Reaction: hydrogencarbonate (MNXM1094693) [side 1] + prostaglandin D2 (MNXM1105793) [side 2] + S-glutathionyl-ethacrynic-acid (MNXM162248) [side 1] = hydrogencarbonate (MNXM1094693) [side 2] + prostaglandin D2 (MNXM1105793) [side 1] + S-glutathionyl-ethacrynic-acid (MNXM162248) [side 2]
Mass and charge balanced. Transport between compartments.

The same reaction in each source database:
- BiGG: Bicarbonate [extracellular] + Prostaglandin D2 [cytosol] + S-glutathionyl-ethacrynic-acid [extracellular] = Bicarbonate [cytosol] + Prostaglandin D2 [extracellular] + S-glutathionyl-ethacrynic-acid [cytosol]

Names: Resistance-Nodulation-Cell Division (RND)
EC numbers: 2.A.60.1.5
Source identifiers: BiGG r2280
MetaNetX MNXR106177
